# BMP10
Type: protein
Organism: Homo sapiens
Identifier: O95393
Protein name: Bone morphogenetic protein 10

Targets:
BMP10 up-regulates ACVRL1 by binding. PMID 17068149
BMP10 up-regulates BMPR1A by binding. PMID 16049014